N-(2-(3,4-Dichlorphenyl)ethyl)-N,N',N'-trimethyl-1,2-ethandiamin
Rattus norvegicus, Comparative Toxicogenomics Database, MeSH C097963

Interactions in context:
- N-(2-(3,4-Dichlorphenyl)ethyl)-N,N',N'-trimethyl-1,2-ethandiamin inhibits the reaction [Dextromethorphan inhibits the reaction [Kainic Acid results in increased expression of FOS mRNA]] (PMID 15723099)
- N-(2-(3,4-Dichlorphenyl)ethyl)-N,N',N'-trimethyl-1,2-ethandiamin inhibits the reaction [Dextromethorphan inhibits the reaction [Kainic Acid results in increased expression of FOS protein]] (PMID 15723099)
- N-(2-(3,4-Dichlorphenyl)ethyl)-N,N',N'-trimethyl-1,2-ethandiamin inhibits the reaction [dimemorfan inhibits the reaction [Kainic Acid results in increased expression of FOS mRNA]] (PMID 15723099)
- N-(2-(3,4-Dichlorphenyl)ethyl)-N,N',N'-trimethyl-1,2-ethandiamin inhibits the reaction [dimemorfan inhibits the reaction [Kainic Acid results in increased expression of FOS protein]] (PMID 15723099)
- N-(2-(3,4-Dichlorphenyl)ethyl)-N,N',N'-trimethyl-1,2-ethandiamin inhibits the reaction [Capsaicin results in increased expression of FOSL1 protein] (PMID 20054487)
- N-(2-(3,4-Dichlorphenyl)ethyl)-N,N',N'-trimethyl-1,2-ethandiamin inhibits the reaction [Capsaicin results in increased phosphorylation of GRIN1 protein] (PMID 20054487)
- N-(2-(3,4-Dichlorphenyl)ethyl)-N,N',N'-trimethyl-1,2-ethandiamin inhibits the reaction [Dextromethorphan inhibits the reaction [Kainic Acid results in increased expression of JUN mRNA]] (PMID 15723099)
- N-(2-(3,4-Dichlorphenyl)ethyl)-N,N',N'-trimethyl-1,2-ethandiamin inhibits the reaction [Dextromethorphan inhibits the reaction [Kainic Acid results in increased expression of JUN protein]] (PMID 15723099)
- N-(2-(3,4-Dichlorphenyl)ethyl)-N,N',N'-trimethyl-1,2-ethandiamin inhibits the reaction [dimemorfan inhibits the reaction [Kainic Acid results in increased expression of JUN mRNA]] (PMID 15723099)
- N-(2-(3,4-Dichlorphenyl)ethyl)-N,N',N'-trimethyl-1,2-ethandiamin inhibits the reaction [dimemorfan inhibits the reaction [Kainic Acid results in increased expression of JUN protein]] (PMID 15723099)

Effects on cell and tissue processes:
- N-(2-(3,4-Dichlorphenyl)ethyl)-N,N',N'-trimethyl-1,2-ethandiamin inhibits the reaction [Dehydroepiandrosterone results in increased behavioral response to pain], in Lower Extremity (PMID 17720801)
- N-(2-(3,4-Dichlorphenyl)ethyl)-N,N',N'-trimethyl-1,2-ethandiamin inhibits the reaction [Dehydroepiandrosterone results in increased detection of mechanical stimulus involved in sensory perception of pain], in Lower Extremity (PMID 17720801)
- N-(2-(3,4-Dichlorphenyl)ethyl)-N,N',N'-trimethyl-1,2-ethandiamin inhibits the reaction [Dehydroepiandrosterone results in increased detection of temperature stimulus involved in sensory perception of pain], in Lower Extremity (PMID 17720801)
